Stx4a (MGI:MGI:893577)
GO-CAM causal activity model. Organism: Mus musculus.

Annotated activities:
- Stx4a acts causally upstream of or within synaptic vesicle exocytosis [author statement supported by traceable reference: PMID 12297296]
- Stx4a acts causally upstream of or within cellular response to type II interferon [direct assay: PMID 19144319]
- Stx4a has protein binding; input Stxbp3 [physical interaction: PMID 12297296]
- Stx4a has protein binding; input Vamp2 [physical interaction: PMID 19188424]
- Stx4a has protein binding; input Dlg5 [physical interaction: PMID 17765678]
- Stx4a has protein binding [physical interaction: PMID 12832401]
- Stx4a has protein binding; input Stxbp3; occurs in pancreatic acinar cell; occurs in pancreatic acinus; occurs in plasma membrane [physical interaction: PMID 18535671]
- Stx4a has protein binding; input Stxbp4 [physical interaction: PMID 10394363]
Other statements:
- Stx4a (located in basolateral plasma membrane) [direct assay: PMID 18505797]
- Stx4a (located in cytoplasm) [direct assay: PMID 12832401]
- Stx4a (located in phagocytic vesicle) [direct assay: PMID 19144319]
- Stx4a (located in plasma membrane (part of pancreatic acinus; part of pancreatic acinar cell)) [direct assay: PMID 18535671]
- Stx4a (located in plasma membrane) [direct assay: PMID 12832401]
- Stx4a (located in storage vacuole) [direct assay: PMID 21828338]
- Stx4a (part of SNARE complex (located in plasma membrane (part of pancreatic acinus; part of pancreatic acinar cell))) [direct assay: PMID 18535671]